Protein: PTPRE (protein tyrosine phosphatase receptor type E)
Species: Homo sapiens
Database: PhosphoSitePlus regulatory sites
Protein type: EC 3.1.3.48; Membrane protein, integral; Motility/polarity/chemotaxis; PHOSPHATASE; Receptor protein phosphatase, tyrosine
UniProt: P23469

Modified sites with a known effect (2):
- N23 N-glycosylation: LARALRGnETTADSN | function: phosphorylation | note: mutants decrease phosphorylation | PMID 31722979
- N30 N-glycosylation: NETTADSnETTTTSG | function: phosphorylation | note: mutants decrease phosphorylation | PMID 31722979
